Candidate Homo sapiens genes, from OCR of the figure and alias matching: PDX1, SOX9, PTF1A, CPA1, MST1, LATS1
Candidate Mus musculus genes, from OCR of the figure and alias matching: Pdx1, Sox9, Ptf1a, Cpa1, tip, Mst1, Lats1

Caption: Mouse pancreas development and the expression of Hippo components. (A) Major cell lineages in the pancreas and the master regulators of each lineage. (B) The expression of Hippo components in the mouse pancreas.
Paper: Hippo Signaling Pathway in Pancreas Development. Yifan Wu, et al. Front Cell Dev Biol. 2021;9:663906. PMC8165189, F1
Pathway figure: Hippo Signaling Pathway in Pancreas Development
